Relations of Homo sapiens SLC38A3 in Comparative Toxicogenomics Database, through Pathway Commons

SLC38A3 is affected by 17beta-estradiol [PMID 20106945]; 2,3,7,8-tetrachlorodibenzodioxine [PMID 26159488]; Aflatoxin B2 alpha [PMID 30157460]; Lactic Acid [PMID 30851411]; O-methyleugenol [PMID 32234424]; Rosiglitazone [PMID 25572481]; acrylamide [PMID 32763439]; aflatoxin B1 [PMID 19770486, 20106945, 22100608, 27153756]; benzo[a]pyrene [PMID 20106945, 27901495, 30157460, 32234424]; bisphenol A [PMID 30903817]; cadmium dichloride [PMID 23811327]; caffeine [PMID 35688186]; carbamazepine [PMID 17112801]; copper(II) sulfate [PMID 19549813]; cyclosporin A [PMID 20106945]; doxorubicin [PMID 29803840]; endosulfan [PMID 26159488]; nickel sulfate [PMID 22714537]; paracetamol [PMID 29067470]; perfluorononanoic acid [PMID 32588087]; perfluorooctane-1-sulfonic acid [PMID 27825932, 36864359]; potassium chromate [PMID 22714537]; propofol [PMID 35238236]; quercetin [PMID 21632981]; sodium arsenite [PMID 25804888, 29301061].
SLC38A3 is affected by sulforaphane [PMID 31838189]; sunitinib [PMID 31533062]; troglitazone [PMID 25572481]; valproic acid [PMID 29154799]; zidovudine [PMID 24292225].